TRNA-queuosine biosynthesis in Pelodictyon phaeoclathratiforme (strain DSM 5477 / BU-1)

Class: tRNA modification

Member: S-adenosylmethionine:tRNA ribosyltransferase-isomerase, gene queA (Ppha_0850), UniProt B4SEZ1, EC 2.4.99.17
  7-aminomethyl-7-carbaguanosine(34) in tRNA + S-adenosyl-L-methionine = epoxyqueuosine(34) in tRNA + adenine + L-methionine + 2 H(+) [RHEA:32155]
  Location: Cytoplasm
  Function: Transfers and isomerizes the ribose moiety from AdoMet to the 7-aminomethyl group of 7-deazaguanine (preQ1-tRNA) to give epoxyqueuosine (oQ-tRNA).
  Evidence for the pathway: by sequence model
Member: NADPH-dependent 7-cyano-7-deazaguanine reductase, gene queF (Ppha_0685), UniProt B4SDY9, EC 1.7.1.13
  7-aminomethyl-7-carbaguanine + 2 NADP(+) = 7-cyano-7-carbaguanine + 2 NADPH + 3 H(+) [RHEA:13409]
  Location: Cytoplasm
  Function: Catalyzes the NADPH-dependent reduction of 7-cyano-7-deazaguanine (preQ0) to 7-aminomethyl-7-deazaguanine (preQ1).
  Evidence for the pathway: by sequence model
